MNXR131524: 3-hydroxybenzoate 6-monooxygenase

Reaction: 3-hydroxy-4-methyl-benzoate (MNXM163182) + H(+) (MNXM1) + O2 (MNXM735438) + NADPH (MNXM738702) = 4-methylgentisate (MNXM164086) + NADP(+) (MNXM5) + H2O (WATER)
Mass and charge balanced.
Compounds:
- 3-hydroxy-4-methyl-benzoate (MNXM163182; metacycM:CPD-18274), C8H7O3, charge -1, SMILES CC1=C(O)C=C(C(=O)[O-])C=C1
- H(+) (MNXM1; mnx:PROTON), H, charge 1, SMILES [H+]
- O2 (MNXM735438; chebi:15379), O2, charge 0, SMILES O=O
- NADPH (MNXM738702; chebi:57783), C21H26N7O17P3, charge -4, SMILES NC(=O)C1=CN([C@@H]2O[C@H](COP(=O)([O-])OP(=O)([O-])OC[C@H]3O[C@@H](N4C=NC5=C4N=CN=C5N)[C@H](OP(=O)([O-])[O-])[C@@H]3O)[C@@H](O)[C@H]2O)C=CC1
- 4-methylgentisate (MNXM164086; metacycM:CPD-18272), C8H7O4, charge -1, SMILES CC1=C(O)C=C(C(=O)[O-])C(O)=C1
- NADP(+) (MNXM5; chebi:58349), C21H25N7O17P3, charge -3, SMILES NC(=O)C1=CC=C[N+]([C@@H]2O[C@H](COP(=O)([O-])OP(=O)([O-])OC[C@H]3O[C@@H](N4C=NC5=C4N=CN=C5N)[C@H](OP(=O)([O-])[O-])[C@@H]3O)[C@@H](O)[C@H]2O)=C1
- H2O (WATER; mnx:WATER), H2O, charge 0, SMILES [H]O[H]
EC numbers: 1.14.13.24 (3-hydroxybenzoate 6-monooxygenase)

The same reaction in each source database:
- SABIO-RK 12824: H+ + NADPH + O2 + 3-Hydroxy-4-methylbenzoate = H2O + NADP+ + 2,5-Dihydroxy-4-methylbenzoate
